Pathway figure: General mechanism of Wnt induction
Paper: Usp16 modulates Wnt signaling in primary tissues through Cdkn2a regulation. Maddalena Adorno, et al. Sci Rep. 2018;8:17506. PMC6269430, Figure 5
Possible Homo sapiens genes, matched automatically to the figure's text: BMI1, USP16, CDKN2A, PRC1

Caption: General mechanism of Wnt induction. (a) Proposed mechanism of interaction between Usp16 and the Wnt pathway. Bmi-1 and Usp16 control the level of ubiquitination of histone H2A. The balance between these two antagonistic proteins determines the levels of activation of Cdkn2a. Cdkn2a acts as a negative regulator of the Wnt pathway. Other mechanisms linking Bmi1 and Usp16 to Wnt activation are also possible. (b) During aging, increased tissue senescence and increased expression levels of p16INK4a have been observed. At the same time, there is a concurrent decline in stem cell self renewal and Wnt activation. These events are correlated to a change in balance between Bmi1 - promoting self-renewal and Wnt activation - and Usp16 - promoting cellular senescence and Cdkn2a expression.
